ccdA-yneIJ
Bacillus subtilis 168, DBTBS 4.1

Genes; Synonyms; Direction; Genome position; function, COG ID and conserved groups, where given
ccdA; +; 1923234..1923941; COG0785O; ccdA-BAC x0550-BAC
yneI; yoxH; +; 1924030..1924392; COG2204T
yneJ; yoxI; +; 1924471..1924962; COG4846O; yneJ-BAC
Operon evidence: Northern blotting (1.8 kb transcript)
Reference: Schiott T, et al. (1997), Schiott T & Hederstedt L (2000)
Comments: Internal promoters in front of yneI and yneJ, leading to a 0.9 kb yneIJ transcript and a 0.5 kb yneJ transcript respectively.
Binding factor
Regulation; Location; Absolute position; Binding seq.(cis-element); Experimental evidence
SigA; Promoter; -44:+5; 1923086..1923134; TCAAATGAGAAGGAGTATAATGTCTCAATGTCAAATTAAATTATATAAG
Schiott T & Hederstedt L (2000): PE NB
SigA; Promoter; -42:+5; 1923955..1924001; TCGTACTACTACTAATCCTTTTGTTTTTGGTACAATAAGACTATTAT
Schiott T & Hederstedt L (2000): PE NB
SigA; Promoter; -42:+5; 1924405..1924451; TCAAAATGGTTTTTTTTATTGTTTTGGAGTATAGTATATAGTATCAA
Schiott T & Hederstedt L (2000): PE NB
Terminator sequence; Absolute position; Position from stop codon; Free energy [kcal/mol]
Downstream of
AAAAACCTTTCCTCTTGTCAGGAAAGGTTTTTTATTTGAGAA >>>>>>>> <<<<<<<<
yneJ
